Reaction: Glycogen + ADP alpha-D-glucoside <-> ADP + Glycogen (SABIO-RK)

Zea mays: starch synthase (EC 2.4.1.21). Source: The citrate-stimulated starch synthase of starchy maize kernels: purification and properties (PMID 6449907).
  Glycogen + ADP alpha-D-glucoside => ADP + Glycogen; tissue kernel; rate law Michaelis-Menten; pH 8.5, 37 °C; Km(Glycogen) 1.16 mg/ml, concentration(Glycogen) 0.3 to 2.3 mg/ml
Zea mays: starch synthase (EC 2.4.1.21), Ss1 (O49064). Source: Purification and characterization of soluble starch synthases from maize endosperm (PMID 10620332).
  ADP alpha-D-glucoside + Glycogen => ADP + Glycogen; tissue endosperm; activated by Citrate; rate law Michaelis-Menten; pH 8, 37 °C; concentration(Glycogen) 30 mg/ml, concentration(Citrate) 0.5 M, concentration(ADP alpha-D-glucoside) 0 to 0.002 M, Vmax 0.0001327 ± 2.333e-06 mol s^-1 g^-1, Km(ADP alpha-D-glucoside) 0.00019 ± 1e-05 M
  Glycogen + ADP alpha-D-glucoside => ADP + Glycogen; tissue endosperm; rate law Michaelis-Menten; pH 8, 37 °C; concentration(Glycogen) 30 mg/ml, Km(ADP alpha-D-glucoside) 0.00011 ± 1e-05 M, Vmax 3.717e-05 ± 8.333e-07 mol s^-1 g^-1, concentration(ADP alpha-D-glucoside) 0 to 0.002 M
  Glycogen + ADP alpha-D-glucoside => ADP + Glycogen; tissue endosperm; activated by Citrate; pH 8, 37 °C; concentration(Glycogen) 0 to 30 mg/ml, Vmax 0.0001495 ± 4.833e-06 mol s^-1 g^-1, concentration(ADP alpha-D-glucoside) 0.004 M, Km(Glycogen) 0.043 ± 0.007 mg/ml, concentration(Citrate) 0.5 M
  ADP alpha-D-glucoside + Glycogen => Glycogen + ADP; tissue endosperm; pH 8, 37 °C; concentration(ADP alpha-D-glucoside) 0.004 M, Km(Glycogen) 12.8 ± 4.5 mg/ml, concentration(Glycogen) 0 to 30 mg/ml, Vmax 4.65e-05 ± 9.667e-06 mol s^-1 g^-1
Zea mays: starch synthase (EC 2.4.1.21), dull1 (O64923). Source: Purification and characterization of soluble starch synthases from maize endosperm (PMID 10620332).
  ADP alpha-D-glucoside + Glycogen => ADP + Glycogen; tissue endosperm; activated by Citrate; rate law Michaelis-Menten; pH 8, 37 °C; Vmax 0.000225 ± 6.667e-06 mol s^-1 g^-1, concentration(Glycogen) 30 mg/ml, concentration(ADP alpha-D-glucoside) 0 to 0.004 M, Km(ADP alpha-D-glucoside) 0.00032 ± 3e-05 M, concentration(Citrate) 0.5 M
  ADP alpha-D-glucoside + Glycogen => Glycogen + ADP; tissue endosperm; rate law Michaelis-Menten; pH 8, 37 °C; Km(ADP alpha-D-glucoside) 0.00042 ± 5e-05 M, concentration(Glycogen) 30 mg/ml, Vmax 0.0001123 ± 3.833e-06 mol s^-1 g^-1, concentration(ADP alpha-D-glucoside) 0 to 0.004 M
  Glycogen + ADP alpha-D-glucoside => ADP + Glycogen; tissue endosperm; activated by Citrate; pH 8, 37 °C; concentration(Citrate) 0.5 M, concentration(ADP alpha-D-glucoside) 0.004 M, Km(Glycogen) 0.37 ± 0.08 mg/ml, concentration(Glycogen) 0 to 30 mg/ml, Vmax 0.0001638 ± 1.117e-05 mol s^-1 g^-1
  ADP alpha-D-glucoside + Glycogen => Glycogen + ADP; tissue endosperm; pH 8, 37 °C; Km(Glycogen) 18.5 ± 3.7 mg/ml, concentration(ADP alpha-D-glucoside) 0.004 M, concentration(Glycogen) 0 to 30 mg/ml, Vmax 0.000205 ± 3e-05 mol s^-1 g^-1